Candidate Homo sapiens genes, from OCR of the figure and alias matching: TGFB2, TGFB3, TGFB1, PGF, VEGFB, NFATC4, VEGFD, VEGFC, VEGFA

Caption: Schematic depicting the mechanisms of RCAN1.4 to prevent liver fibrosis. RCAN1.4 was selectively downregulated in liver fibrosis mediated by DNMT1 and DNMT3b. Forced RCAN1.4 expression could alleviate liver injury, inhibit HSC activation, proliferation and promote activated HSC apoptosis through CaN/NFAT3 signaling pathway in vivo and in vitro. However, silencing of RCAN1.4 exacerbates liver fibrosis in vitro. In briefly, RCAN1.4 may serve as a potential therapeutic target in the treatment of liver fibrosis.
Paper: Methylation of RCAN1.4 mediated by DNMT1 and DNMT3b enhances hepatic stellate cell activation and liver fibrogenesis through Calcineurin/NFAT3 signaling. Xue-yin Pan, et al. Theranostics. 2019;9(15):4308-4323. PMC6599664, Figure 7
Pathway figure: Schematic depicting the mechanisms of RCAN1.4 to prevent liver fibrosis
